5-methoxycarbonylmethyl-2-thiouridine-tRNA biosynthesis in Drosophila pseudoobscura pseudoobscura (Fruit fly)

Class: tRNA modification

Member: Cytoplasmic tRNA 2-thiolation protein 2, gene GA10142, UniProt Q29K59
  Location: Cytoplasm
  Function: Plays a central role in 2-thiolation of mcm(5)S(2)U at tRNA wobble positions of tRNA(Lys), tRNA(Glu) and tRNA(Gln). May act by forming a heterodimer with NCS6/CTU1 that ligates sulfur from thiocarboxylated URM1 onto the uridine of tRNAs at wobble position.
  Evidence for the pathway: by sequence model
Member: Adenylyltransferase and sulfurtransferase MOCS3-2, gene GA12041, UniProt Q29PG5, EC 2.7.7.80, 2.8.1.11
  [molybdopterin-synthase sulfur-carrier protein]-C-terminal Gly-Gly + ATP + H(+) = [molybdopterin-synthase sulfur-carrier protein]-C-terminal Gly-Gly-AMP + diphosphate [RHEA:43616]
  [molybdopterin-synthase sulfur-carrier protein]-C-terminal Gly-Gly-AMP + S-sulfanyl-L-cysteinyl-[cysteine desulfurase] + AH2 = [molybdopterin-synthase sulfur-carrier protein]-C-terminal-Gly-aminoethanethioate + L-cysteinyl-[cysteine desulfurase] + A + AMP + 2 H(+) [RHEA:48612]
  Cofactors: Zn(2+)
  Location: Cytoplasm
  Function: Plays a central role in 2-thiolation of mcm(5)S(2)U at tRNA wobble positions of cytosolic tRNA(Lys), tRNA(Glu) and tRNA(Gln). Also essential during biosynthesis of the molybdenum cofactor. Acts by mediating the C-terminal thiocarboxylation of sulfur carriers URM1 and MOCS2A. Its N-terminus first activates URM1 and MOCS2A as acyl-adenylates (-COAMP), then the persulfide sulfur on the catalytic cysteine is transferred to URM1 and MOCS2A to form thiocarboxylation (-COSH) of their C-terminus. The reaction probably involves hydrogen sulfide that is generated from the persulfide intermediate and that acts as a nucleophile towards URM1 and MOCS2A. Subsequently, a transient disulfide bond is formed. Does not use thiosulfate as sulfur donor; NFS1 probably acting as a sulfur donor for thiocarboxylation reactions.
  Evidence for the pathway: by sequence model
Member: Cytoplasmic tRNA 2-thiolation protein 1, gene GA20807, UniProt Q28ZC1, EC 2.7.7.-
  Location: Cytoplasm
  Function: Plays a central role in 2-thiolation of mcm(5)S(2)U at tRNA wobble positions of tRNA(Lys), tRNA(Glu) and tRNA(Gln). Directly binds tRNAs and probably acts by catalyzing adenylation of tRNAs, an intermediate required for 2-thiolation. It is unclear whether it acts as a sulfurtransferase that transfers sulfur from thiocarboxylated URM1 onto the uridine of tRNAs at wobble position.
  Evidence for the pathway: by sequence model
Member: Adenylyltransferase and sulfurtransferase MOCS3-1, gene GA24966, UniProt B5DS72, EC 2.7.7.80, 2.8.1.11
  [molybdopterin-synthase sulfur-carrier protein]-C-terminal Gly-Gly + ATP + H(+) = [molybdopterin-synthase sulfur-carrier protein]-C-terminal Gly-Gly-AMP + diphosphate [RHEA:43616]
  [molybdopterin-synthase sulfur-carrier protein]-C-terminal Gly-Gly-AMP + S-sulfanyl-L-cysteinyl-[cysteine desulfurase] + AH2 = [molybdopterin-synthase sulfur-carrier protein]-C-terminal-Gly-aminoethanethioate + L-cysteinyl-[cysteine desulfurase] + A + AMP + 2 H(+) [RHEA:48612]
  Cofactors: Zn(2+)
  Location: Cytoplasm
  Evidence for the pathway: by sequence model
Member: Ubiquitin-related modifier 1 homolog, gene Urm1, UniProt B5DQK2
  Location: Cytoplasm
  Function: Acts as a sulfur carrier required for 2-thiolation of mcm(5)S(2)U at tRNA wobble positions of cytosolic tRNA(Lys), tRNA(Glu) and tRNA(Gln). Serves as sulfur donor in tRNA 2-thiolation reaction by being thiocarboxylated (-COSH) at its C-terminus by MOCS3. The sulfur is then transferred to tRNA to form 2-thiolation of mcm(5)S(2)U. Also acts as a ubiquitin-like protein (UBL) that is covalently conjugated via an isopeptide bond to lysine residues of target proteins such as Prx2/Jafrac1, Ciao1, Eip71CD and GILT1. The thiocarboxylated form serves as substrate for conjugation and oxidative stress specifically induces the formation of UBL-protein conjugates.
  Evidence for the pathway: by sequence model
